UBE2M: pathway-derived functional interactions
Reactome functional interaction network. Organism: Homo sapiens.

UBE2M acts on [catalysis, inhibition, same complex, shared input] BTRC, CCDC22, CCNF, COMMD1, CUL1, FBXL12, FBXL13, FBXL14, FBXL15, FBXL16, FBXL18, FBXL19, FBXL20, FBXL21P, FBXL22, FBXL3, FBXL4, FBXL5, FBXL7, FBXL8, FBXO10, FBXO11, FBXO15, FBXO17, FBXO2, FBXO21, FBXO22, FBXO27, FBXO30, FBXO31, FBXO32, FBXO4, FBXO40, FBXO41, FBXO44, FBXO6, FBXO7, FBXO9, FBXW10, FBXW11, FBXW12, FBXW2, FBXW4, FBXW5, FBXW7, FBXW8, FBXW9, LMO7, RBX1, SKP1, SKP2.
UBE2M acts on [catalysis, inhibition, shared input] DCUN1D3.
UBE2M is acted on by [catalysis, shared input] CBL, CHUK, MAP3K14, NFKB2, RELB, TGFBR2.
UBE2M is functionally linked, without direction, to [same complex, shared input] BTBD1, BTBD6, COP1, CUL2, CUL3, CUL4A, CUL4B, CUL9, DCAF10, DCAF11, DCAF13, DCAF16, DCAF17, DCAF4, DCAF5, DCAF6, DCAF7, DCAF8, DCUN1D1, DDA1, DDB1, DDB2, DTL, ELOB, ELOC, ERCC8, ESR1, ESR2, FEM1A, FEM1B, FEM1C, GAN, KBTBD13, KBTBD6, KBTBD7, KBTBD8, KCTD6, KCTD7, KEAP1, KLHL11, KLHL13, KLHL2, KLHL20, KLHL21, KLHL22, KLHL25, KLHL3, KLHL41, KLHL42, KLHL5, KLHL9, LRR1, NAE1, NEDD8, RBBP5, RBBP7, UBA3, VHL, WDR5, WDTC1, ZBTB16.
UBE2M is functionally linked, without direction, to [shared input] RPS27A, UBA52, UBB, UBC.